Pathway: L-methionine biosynthesis via salvage pathway
Organism: Tolumonas auensis (strain DSM 9187 / NBRC 110442 / TA 4)

Class: Amino-acid biosynthesis

Sub-pathway: S-methyl-5-thio-alpha-D-ribose 1-phosphate from S-methyl-5'-thioadenosine (hydrolase route)
Step 1 of 2: 5'-methylthioadenosine/S-adenosylhomocysteine nucleosidase, gene mtnN (Tola_0615), UniProt C4LAP0, EC 3.2.2.9
  S-adenosyl-L-homocysteine + H2O = S-(5-deoxy-D-ribos-5-yl)-L-homocysteine + adenine [RHEA:17805]
  S-methyl-5'-thioadenosine + H2O = 5-(methylsulfanyl)-D-ribose + adenine [RHEA:13617]
  5'-deoxyadenosine + H2O => 5-deoxy-D-ribose + adenine [RHEA:29859]
  Function: Catalyzes the irreversible cleavage of the glycosidic bond in both 5'-methylthioadenosine (MTA) and S-adenosylhomocysteine (SAH/AdoHcy) to adenine and the corresponding thioribose, 5'-methylthioribose and S-ribosylhomocysteine, respectively. Also cleaves 5'-deoxyadenosine, a toxic by-product of radical S-adenosylmethionine (SAM) enzymes, into 5-deoxyribose and adenine.
  Evidence for the pathway: by sequence model
